Co-expression network for the PP group based on lncRNA key regulators
Evaluation of Muscle Long Non-Coding RNA Profile during Rearing and Finishing Phase of Bulls Subjected to Different Prenatal Nutritional Strategies. Roberta Cavalcante Cracco, et al. Animals (Basel). 2024 Feb;14(4). PMC10886332, F3

Co-expression network for the PP group based on lncRNA key regulators. The co-expression networks based on the lncRNA key regulators found connections with 478 mRNA in the PP group. These mRNA were identified as being involved in fat-cell differentiation, in utero embryonic development, the transforming growth factor beta (TGF-β) receptor signaling pathway, the semaphorin–plexin signaling pathway, and skeletal muscle tissue development processes

Automatic matches of the figure's words to Homo sapiens gene names (unchecked): COMP, NOCT, HEY
